Organism: Pseudomonas aeruginosa PAO1
Source: PAMDB

Proteins:
UTP--glucose-1-phosphate uridylyltransferase_ (galU, PA2023)

Metabolites:
Hydrogen ion; diphosphate; UDP-α-D-glucose; α-D-glucose 6-phosphate; β-D-glucose 6-phosphate; α-D-glucopyranose 1-phosphate; UTP

Pathway: UDP-glucose biosynthesis (PWY-7343)